EC 3.2.1.14: chitinase (BRENDA) (part 10 of 18)
Reaction: Random hydrolysis of N-acetyl-beta-D-glucosaminide (1->4)-beta-linkages in chitin and chitodextrins

Kuo, C.J.; Liao, Y.C.; Yang, J.H.; Huang, L.C.; Chang, C.T.; Sung, H.Y. Cloning and characterization of an antifungal class III chitinase from suspension-cultured bamboo (Bambusa oldhamii) cells (2008), J. Agric. Food Chem., 56, 11507-11514.
Organisms: Bambusa oldhamii
Protein: gene Chi3-1
Natural substrates and products: chitin + H2O -> ?; recombinant glycosylated and nonglycosylated BoCHI3-1 isoforms show antifungal activity against Scolecobasidium longiphorum
Substrates and products: chitin + H2O -> ? (cleavage product analysis, overview); ethylene glycol chitin + H2O -> ?; Chi3 acts as an endohydrolase, it cleaves chitin trimers into monomers and dimers and cleaves chitin tetramer to hexamer into a mixture of monomers, dimers, and trimers
Specific activity: 117 µmol/min/mg (purified recombinant nonglycosylated Chi3); 289 µmol/min/mg (purified recombinant glycosylated Chi3)
Post-translational modification: glycoprotein
Subunits: x * 35700, glycosylated Chi3, SDS-PAGE, x * 28300, nonglycosylated Chi3, SDS-PAGE
Molecular weight: 28300 Da (x * 35700, glycosylated Chi3, SDS-PAGE, x * 28300, nonglycosylated Chi3, SDS-PAGE); 35700 Da (x * 35700, glycosylated Chi3, SDS-PAGE, x * 28300, nonglycosylated Chi3, SDS-PAGE)
pH optimum: 3 (glycosylated enzyme Chi3); 4 (nonglycosylated enzyme Chi3)
Temperature optimum: 70 °C (nonglycosylated enzyme Chi3); 80 °C (glycosylated enzyme Chi3)
Cloning: gene Chi3-1, expression in Pichia pastoris strain X-33
Purification: recombinant Chi3 from Pichia pastoris strain X-33 by sequential ammonium sulfate fractionation, hydrophobic interaction chromatography, and Con A affinity chromatography to homogeneity
Names used: class III chitinase

Barboza-Corona, J.E.; Gutierrez-Acosta, O.B.; Imperial-Cervantes, M.; Bideshi, D.K.; de la Fuente-Salcido, N.; Bautista-Justo, M.; Salcedo-Hernandez, R. Generation of antibacterial oligosaccharides derived from chitin using heterologous endochitinase synthesized in Escherichia coli (2008), J. Appl. Microbiol., 105, 1511-1520.
Organisms: Bacillus thuringiensis, Serratia marcescens
Protein: gene chiA74 encoding isozyme ChiA74 [Bacillus thuringiensis]; gene chiA NIma encoding isozyme ChiA Nima [Serratia marcescens]
Natural substrates and products: isozyme chiA Nima shows high antibacterial activity against Enterobacter cloacae, Escherichia coli, Staphylococcus aureus and Staphylococcus xylosus [Bacillus thuringiensis]; isozyme ChiA Nima shows high antibacterial activity against Enterobacter cloacae, Escherichia coli, Staphylococcus aureus and Staphylococcus xylosus, overview [Serratia marcescens]
Substrates and products: 4-methylumbelliferyl GlcNAcbeta(1-4)GlcNAcbeta(1-4)GlcNAc + H2O -> 4-methylumbelliferone + GlcNAcbeta(1-4)GlcNAcbeta(1-4)GlcNAc [Serratia marcescens]
Cloning: gene chiA Nima [Serratia marcescens]; gene chiA74 [Bacillus thuringiensis]
Names used: ChiA Nima [Serratia marcescens]; ChiA74 [Bacillus thuringiensis]; endochitinase [Serratia marcescens, Bacillus thuringiensis]

Yan, R.; Hou, J.; Ding, D.; Guan, W.; Wang, C.; Wu, Z.; Li, M. In vitro antifungal activity and mechanism of action of chitinase against four plant pathogenic fungi (2008), J. Basic Microbiol., 48, 293-301.
Organisms: Oryza sativa
Protein: Cht3 (P24626)
Natural substrates and products: chitin + H2O -> ? (chitin from fungal cell wall, the chitinase exhibits different antifungal activities against the four fungi, which is directly correlated to the surface microstructure and the proportion of chitin in the fungal cell wall, antifungal mechanism of action of chitinase against four plant pathogenic fungi, i.e. Rhizopus stolonifer, Botrytis squamosa, Pythium aphanidermatum, and Aspergillus niger, overview)
Substrates and products: chitin + H2O -> ?
Specific activity: purified recombinant enzyme, and antifungal activities, overview
Temperature optimum: 25 °C (in vivo assay at)
Cloning: subcloning in Escherichia coli strain DH5alpha, expression in Pichia pastoris strain GS115
Purification: recombinant enzyme 6fold from Pichia pastoris

Zakariassen, H.; Aam, B.B.; Horn, S.J.; Varum, K.M.; Soerlie, M.; Eijsink, V.G. Aromatic residues in the catalytic center of chitinase A from Serratia marcescens affect processivity, enzyme activity, and biomass converting efficiency (2009), J. Biol. Chem., 284, 10610-10617.
Organisms: Serratia marcescens, Serratia marcescens BJL200
Protein: isozyme ChiA [Serratia marcescens, Serratia marcescens BJL200]
Natural substrates and products: chitin + H2O -> ? [Serratia marcescens, Serratia marcescens BJL200]; chitosan + H2O -> ? [Serratia marcescens, Serratia marcescens BJL200]
Substrates and products: chitin + H2O -> ? (crystalline beta-chitin, molecular weight analysis of oligomer products, overview) [Serratia marcescens, Serratia marcescens BJL200]; chitosan + H2O -> ? (soluble chitin-derivative chitosan, molecular weight analysis of oligomer products, overview) [Serratia marcescens, Serratia marcescens BJL200]; aromatic residues in the catalytic center of chitinase A affect processivity, enzyme activity, and biomass converting efficiency. Progressivity of isozymes is dependent on the substrate, the processive mechanism is essential for an efficient conversion of crystalline substrates but comes at a large cost in terms of intrinsic enzyme speed, overview [Serratia marcescens, Serratia marcescens BJL200]
Variants: F396A (site-directed mutagenesis of the +2 subsite residue of isozyme ChiA, the mutant shows only modest reductions in processivity, and shows reduced efficiency toward chitin and an up to 20fold higher activity toward chitosan) [Serratia marcescens]; W167A (site-directed mutagenesis of the -3 subsite residue of isozyme ChiA, the mutant shows almost abolished progressivity, reduced efficiency toward chitin and an up to 20fold higher activity toward chitosan) [Serratia marcescens]; W167A/W275A (site-directed mutagenesis of the -3 and +1 subsites residues of isozyme ChiA, the mutant shows reduced efficiency toward chitin and an up to 20fold higher activity toward chitosan) [Serratia marcescens]; W275A (site-directed mutagenesis of the +1 subsite residue of isozyme ChiA, the mutant shows only modest reductions in processivity, and shows reduced efficiency toward chitin and an up to 20fold higher activity toward chitosan) [Serratia marcescens]
pH optimum: 6.3 (assay at) [Serratia marcescens]
Temperature optimum: 37 °C (assay at) [Serratia marcescens]
Cloning: expression of wild-type and mutant enzymes in Escherichia coli [Serratia marcescens]
Names used: ChiA [Serratia marcescens]; chitinases A [Serratia marcescens]

Guan, Y.; Ramalingam, S.; Nagegowda, D.; Taylor, P.W.; Chye, M.L. Brassica juncea chitinase BjCHI1 inhibits growth of fungal phytopathogens and agglutinates Gram-negative bacteria (2008), J. Exp. Bot., 59, 3475-3484.
Organisms: Brassica juncea
Protein: Q9SQF7 (chitinase BjCHI1)
Natural substrates and products: CHI1 plays a role in the plant's defense system, CHI1 and its derivative with one chitin-binding domain show anti-fungal activities against phytopathogens, i.e. Colletotrichum truncatum, Colletotrichum acutatum, Botrytis cinerea, and Ascochyta rabiei, and inhibit spore germination of Colletotrichum truncatum, overview. BjCHI1 agglutinates Gram-negative bacteria
Activators (+): CHI1 is induced by wounding, methyl jasmonate treatment, Aspergillus niger infection, and caterpillar Pieris rapae feeding
Inhibitors (-): free monosaccharides or disaccharides relieve binding activity of BjCHI1
Specific activity: activity in transgenic plant lines
Localisation: extracellular (the enzyme is secreted)
Variants: generation of a transplastomic tobacco line HisBjCHI1-4, the recombinant enzyme in these plants exhibits agglutinating activity, overview
Temperature optimum: 37 °C (assay at)
Cloning: expression of the secreted enzyme in Pichia pastoris
Names used: BjCHI1

Wang, S.Y.; Zhou, J.J.; Shao, B.; Lu, Y.J.; Rao, P.F. A thermostable chitinase with chitin-binding activity from Phaseolus limensis (2008), J. Food Sci., 73, C452-C457.
Organisms: Phaseolus lunatus
Natural substrates and products: chitin + H2O -> ?; the enzyme exerts a potent inhibitory action toward fungal species, including Fusarium solani, Pythium aphanidermatum, and Sclerotium rolfsii
Substrates and products: colloidal chitin + H2O -> ?
Metals and ions: EDTA (slightly activating); KCl (slightly activating at 1-2 mM); the enzyme does not require any metal ions for its activity, no effects on enzyme activity by Mg2+; NaCl (slightly activating at 1-2 mM)
Inhibitors (-): Ca2+; Cu2+ (at 2 mM); Mn2+ (slightly inhibiting at 1-2 mM); Zn2+ (slightly inhibiting at 1-2 mM)
Specific activity: 49.6 µmol/min/mg (purified native enzyme)
Source tissue: seed (dry large lima bean seeds)
Subunits: monomer (1 * 28600, SDS-PAGE)
Molecular weight: 28600 Da (native PAGE)
pH optimum: 5.4
pH range: 4-8 (pH profile, overview)
Temperature optimum: 40-50 °C
Temperature range: 30-80 °C (temperature profile, overview)
pI: 7.8 (isoelectric focusing)
Thermal stability: 55 °C (stable up to)
Purification: native enzyme 108fold from dry seeds by ammonium sulfate fractionation, affinity and cation exchange chromatography

Hartl, D.; He, C.H.; Koller, B.; Da Silva, C.A.; Kobayashi, Y.; Lee, C.G.; Flavell, R.A.; Elias, J.A. Acidic mammalian chitinase regulates epithelial cell apoptosis via a chitinolytic-independent mechanism (2009), J. Immunol., 182, 5098-5106.
Organisms: Homo sapiens
Natural substrates and products: acidic mammalian chitinase plays an important role in the pathogenesis of Th2-mediated diseases and antiparasite responses, it regulates epithelial cell apoptosis via a chitinolytic-independent mechanism, AMCase induces phosphorylations by Akt activation, overview
Substrates and products: 4-methylumbelliferyl-D-N,N'-diacetylchito-bioside + H2O -> 4-methylumbelliferone + D-N,N'-diacetylchito-bioside
Inhibitors (-): allosamidin (inhibits by direct blocking of the enzyme or blocking of target binding)
Source tissue: A-549 cell; pulmonary epithelial cell
Variants: mutation of the chitin-cleaving domain abolishes the chitinase activity, overview
pH optimum: 5.2 (assay at)
Temperature optimum: 37 °C (assay at)
Cloning: expression in A-549 cells
Names used: acidic mammalian chitinase; AMCase

Huang, C.J.; Chen, C.Y. Synergistic interactions between chitinase ChiCW and fungicides against plant fungal pathogens (2008), J. Microbiol. Biotechnol., 18, 784-787.
Organisms: Bacillus cereus, Bacillus cereus 28-9
Natural substrates and products: ChiCW exhibits antifungal activity against Alternaria brassicicola, Botrytis elliptica, and Colletotrichum gloeosporioides with an effective concentration of 0.00325 mg/ml, and acts synergistically with fungicides cyprodinil and fludioxonil, and tebuconazole to inhibit fungal conidial germinations, ChiCW used alone does not inhibit conidial germination of Alternaria longipes, detailed overview [Bacillus cereus, Bacillus cereus 28-9]
Cloning: expression of ChiCW in Escherichia coli strain DH5alpha periplasm [Bacillus cereus]
Purification: recombinant ChiCW from Escherichia coli strain DH5alpha periplasm [Bacillus cereus]
Names used: ChiCW [Bacillus cereus]; endochitinase [Bacillus cereus]

Nakamura, T.; Mine, S.; Hagihara, Y.; Ishikawa, K.; Ikegami, T.; Uegaki, K. Tertiary structure and carbohydrate recognition by the chitin-binding domain of a hyperthermophilic chitinase from Pyrococcus furiosus (2008), J. Mol. Biol., 381, 670-680.
Organisms: Pyrococcus furiosus
Natural substrates and products: chitin + H2O; comment, then products: the chitinase is a hyperthermophilic glycosidase that effectively hydrolyzes both alpha and beta crystalline chitins, carbohydrate recognition by the chitin-binding domain and substrate binding structure, overview (not stated)
Substrates and products: chitin + H2O the chitinase is a hyperthermophilic glycosidase that effectively hydrolyzes both alpha and beta crystalline chitins, carbohydrate recognition by the chitin-binding domain and substrate binding structure, overview; products: (not stated); chitin + H2O the surface resiudes Trp274, Trp308 and Trp326 flanked by acidic residues Glu279 and Asp281 are involved in chitin binding; products: (not stated)
Variants: E279A site-directed mutagenesis of the ChBD2 domain residue, the mutant shows altered substrate binding affinity compared to the wild-type enzyme domain; E279T/D281N site-directed mutagenesis of the ChBD2 domain residues, the mutant shows altered substrate binding affinity and specificity compared to the wild-type enzyme domain; I337A site-directed mutagenesis of the ChBD2 domain residue, the mutant shows altered substrate binding affinity compared to the wild-type enzyme domain; N272A site-directed mutagenesis of the ChBD2 domain residue, the mutant shows altered substrate binding affinity compared to the wild-type enzyme domain; N327A site-directed mutagenesis of the ChBD2 domain residue, the mutant shows altered substrate binding affinity compared to the wild-type enzyme domain; N339A site-directed mutagenesis of the ChBD2 domain residue, the mutant shows altered substrate binding affinity compared to the wild-type enzyme domain; S306A site-directed mutagenesis of the ChBD2 domain residue, the mutant shows altered substrate binding affinity compared to the wild-type enzyme domain; S309A site-directed mutagenesis of the ChBD2 domain residue, the mutant shows altered substrate binding affinity compared to the wild-type enzyme domain; T283A site-directed mutagenesis of the ChBD2 domain residue, the mutant shows altered substrate binding affinity compared to the wild-type enzyme domain; W274A site-directed mutagenesis of the ChBD2 domain residue, the mutant shows altered substrate binding affinity compared to the wild-type enzyme domain; W308A site-directed mutagenesis of the ChBD2 domain residue, the mutant shows altered substrate binding affinity compared to the wild-type enzyme domain; W326A site-directed mutagenesis of the ChBD2 domain residue, the mutant shows altered substrate binding affinity compared to the wild-type enzyme domain
Subunits: More the chitinase has unique structural features and contains two catalytic domains AD1 and AD2 and two chitin-binding domains ChBD1 and ChBD2. ChBD2 consists of two four-stranded beta-sheets and is composed of a typical beta-sandwich architecture, tertiary structure by NMR and crystal structure determinations, overview
Crystal structure: wild-type and mutant ChBD2 domains, X-ray diffraction structure determination and analysis at 1.7-1.8 A resolution
Names used: More the chitin-binding domain 2 belongs to the carbohydrate binding module 2 family of proteins
Temperature Stability [°C]: 25 85 thermal stability of wild-type and mutant enzymes, overview

Zhao, Y.S.; Zheng, Q.C.; Zhang, H.X.; Chu, H.Y.; Sun, C.C. Analysis of a three-dimensional structure of human acidic mammalian chitinase obtained by homology modeling and ligand binding studies (2009), J. Mol. Model., 15, 499-505.
Organisms: Homo sapiens
Protein: CHIA (Q9BZP6)
Substrates and products: modelling of (GlcNAc)2 ligand binding at the active site
Inhibitors (-): allosamidin (modelling of ligand binding at the active site, Glu119 forms hydrogen bond with allosamidin. Trp10, Glu49, Asp192, and Glu276 in hAMCase are four important determinant residues in binding as they form strong van der Waals and electrostatic interactions with the ligand, respectively)
Source tissue: lung; stomach
Subunits: three-dimensional structure modelling using the crystal structure of the human chitotriosidase, EC 3.2.1.44, PDB ID 1HKK, and the molecular mechanics and molecular dynamics methods, overview
Application: pharmacology (hAMCase is a potential therapeutic target for anti-inflammatory therapy in Th2-mediated diseases such as asthma)
Names used: acidic mammalian chitinase; AMCase

Songsiriritthigul, C.; Pantoom, S.; Aguda, A.H.; Robinson, R.C.; Suginta, W. Crystal structures of Vibrio harveyi chitinase A complexed with chitooligosaccharides: implications for the catalytic mechanism (2008), J. Struct. Biol., 162, 491-499.
Organisms: Vibrio harveyi
Reaction and mechanism: chitopentaose + H2O = chitobiose + chitotriose (chitooligosaccharide-binding modes and catalytic mechanism, overview)
Variants: E315M (a catalytically inactive mutant, the binding cleft of the ligand-free mutant is partially blocked by the C-terminal His6-tag, structures of E315M-chitooligosaccharide complexes, overview)
Subunits: three distinct domains: 1. the amino-terminal chitin-binding domain, 2. the main catalytic (alpha/beta)8 TIM-barrel domain, and 3. the small (alpha + beta) insertion domain. The catalytic cleft of chitinase A has a long, deep groove, which contains six chitooligosaccharide ring-binding subsites, overview
Crystal structure: purified recombinant His6-tagged wild-type and mutant E315M mutant enzymes, free or bound to (GlcNAC)5 or (GlcNAc)6, sitting drop vapour diffusion method, 20 nl of protein solution containing 20 mg/ml wild-type protein in 10 mM Tris-HCl, pH 8.0, are mixed with 20 nl of precipitant solution, macroseeding, or 5 mg/ml protein in 1.2 M ammonium sulfate and 0.1 M Tris-HC, pH 8.0, at 14°C for 2 days, mutant E315M crystals from 20% w/v PEG 4000, 0.1 M ammonium sulfate and 0.1 M Tris-HCl, pH 7.5, 1 week at 14°C, X-ray diffraction structure determination and analysis at 1.7-2.0 A resolution
Cloning: expression of C-terminally His6-tagged wild-type and mutant enzymes in Escherichia coli
Names used: chitinase A; chitinase A belongs to the glycosyl hydrolase family 18

Han, Y.; Yang, B.; Zhang, F.; Miao, X.; Li, Z. Characterization of antifungal chitinase from marine Streptomyces sp. DA11 associated with South China Sea sponge Craniella australiensis (2009), Mar. Biotechnol., 11, 132-140.
Organisms: Streptomyces sp. DA11
Protein: B0LS89 (fragment; marine strain)
Natural substrates and products: the chitinase C shows antifungal activities against Aspergillus niger and Candida albicans. Streptomyces sp. strain DA11 is associated with South China sponge Craniella australiensis and might be involved in chitin degradation and antifungal defense of the sponge via its chitinase activity
Substrates and products: colloidal chitin + H2O -> ? (preferred substrate); powdered chitin + H2O -> ?
Metals and ions: Cu2+ (activates); Mg2+ (activates); Mn2+ (activates); optimal salinity for chitinase activity is 45 g psu
Inhibitors (-): Ba2+; EDTA; EGTA; Fe2+; SDS; theophylline; Urea
KM: 0.019 mM for colloidal chitin (pH 8.0, 50°C); 0.078 mM for powdered chitin (pH 8.0, 50°C)
Specific activity: 2.95 µmol/min/mg (purified enzyme)
Subunits: x * 34000, SDS-PAGE
Molecular weight: 34000 Da (x * 34000, SDS-PAGE)
pH optimum: 8
Temperature optimum: 50 °C
pH stability: 6-9 (stable, purified enzyme)
Cloning: DNA and amino acid sequence determination and analysis
Purification: native enzyme 6.15fold by ammonium sulfate fractionation, chitin affinity and anion exchange chromatography
Names used: ChiC; chitinase C

Wang, S.L.; Chao, C.H.; Liang, T.W.; Chen, C.C. Purification and characterization of protease and chitinase from Bacillus cereus TKU006 and conversion of marine wastes by these enzymes (2009), Mar. Biotechnol., 11, 334-344.
Organisms: Bacillus cereus, Bacillus cereus TKU006
Protein: isolated from the soil in Taiwan [Bacillus cereus, Bacillus cereus TKU006]
Inhibitors (-): Ca2+ (20% inhibition at 5 mM) [Bacillus cereus]; Cu2+ (27% inhibition at 5 mM) [Bacillus cereus]; EDTA (complete inhibition at 5 mM) [Bacillus cereus]; Fe2+ (complete inhibition) [Bacillus cereus]; Mg2+ (24% inhibition at 5 mM) [Bacillus cereus]; Mn2+ (complete inhibition) [Bacillus cereus]; no inhibition by Zn2+ at 5 mM [Bacillus cereus]; PMSF [Bacillus cereus]; SDS (4% inhibition at 1 mM) [Bacillus cereus]; Triton X-100 (29% inhibition at 2%) [Bacillus cereus]; Tween 20 (40% inhibition at 2%) [Bacillus cereus]; Tween 40 (40% inhibition at 2%) [Bacillus cereus]
Specific activity: 0.62 µmol/min/mg (purified enzyme) [Bacillus cereus]
Source tissue: optimzation of culture comditions for enzyme production, overview [Bacillus cereus]
Subunits: monomer (1 * 35000, SDS-PAGE) [Bacillus cereus]
Molecular weight: 35000 Da (gel filtration) [Bacillus cereus]
pH optimum: 5 [Bacillus cereus]
Temperature optimum: 40 °C [Bacillus cereus]
pH stability: 3-11 (stable) [Bacillus cereus]
Thermal stability: 25-55 °C (60 min, completely stable) [Bacillus cereus]; 60 °C (60 min, 50% remaining activity) [Bacillus cereus]; 80 °C (60 min, inactivation) [Bacillus cereus]
Purification: native enzyme by ammonium sulfate fractionation and anion exchange chromatography [Bacillus cereus]

Wu, Y.; Preston, G.; Bianco, A.E. Chitinase is stored and secreted from the inner body of microfilariae and has a role in exsheathment in the parasitic nematode Brugia malayi (2008), Mol. Biochem. Parasitol., 161, 55-62.
Organisms: Brugia malayi
Protein: P29030 (parasitic nematode in Onchocerca volvulus larvae)
Substrates and products: 4-methylumbelliferyl GlcNAcbeta(1-4)GlcNAcbeta(1-4)GlcNAc + H2O -> 4-methylumbelliferone + GlcNAcbeta(1-4)GlcNAcbeta(1-4)GlcNAc
Inhibitors (-): allosamidin (complete inhibition at 5 nM)
Localisation: extracellular (chitinase is stored and secreted from the inner body of microfilariae via either the pharyngeal thread, or during transmission of the microfilariae to the vector, contained in vesicle-like structures); microfilarial stage (chitinase is stored and secreted from the inner body of microfilariae)
Source tissue: nematodes are cultured in Meriones unguiculatus, Mongolian jirds, and Aedes aegypti mosquitos as hosts of different larval stages, overview
pH optimum: 7.4 (assay at)
Temperature optimum: 37 °C (assay at)

Nakamura, T.; Ishikawa, M.; Nakatani, H.; Oda, A. Characterization of cold-responsive extracellular chitinase in bromegrass cell cultures and its relationship to antifreeze activity (2008), Plant Physiol., 147, 391-401.
Organisms: Bromus inermis
Protein: BiCHT1 (B1B6T0) (cv. Manchar, cold-responsive chitinase gene BiCHT1)
Natural substrates and products: the native enzyme is involved in cold acclimation and freezing tolerance, recombinant enzymes do not show anti-freeze activity in the expression systems, overview
Substrates and products: soluble ethylene glycol chitin + H2O -> ?
Activators (+): CHT1 expression is upregulated by exposure to 35°C, but not by salt or osmotic stress, abscisic acid, or ethephon. BiCHT1 mRNA does not accumulate in response to methyl jasmonate and salicylic acid, but is slightly increased by prolonged culture at 25°C and only transiently by chitin
Localisation: extracellular (the chitinase secreted into the culture medium)
Source tissue: cell suspension culture (nonembryogenic)
Subunits: x * 32000, SDS-PAGE
Molecular weight: 32000 Da (x * 32000, SDS-PAGE)
pH optimum: 7 (assay at)
Temperature optimum: 37 °C (assay at)
Cloning: gene BiCHT1, functional overexpression in Escherichia coli, functional and expression in transgenic bromegrass cells using Agrobacterium-mediated transformation, recombinant enzymes do not show anti-freeze activity in the expression systems, overview
Names used: antifreeze protein; CHT1

Lopez, R.C.; Gomez-Gomez, L. Isolation of a new fungi and wound-induced chitinase class in corms of Crocus sativus (2009), Plant Physiol. Biochem., 47, 426-434.
Organisms: Crocus sativus
Protein: SafchiA (B5L6N2) (gene SafchiA)
Substrates and products: CM-chitin-RBV + H2O -> ? (polymeric substrate); residue Glu155 is involved in the catalytic reaction
Activators (+): the chitinase encoded by gene chiA is induced by elicitor treatment, methyl jasmonate, wounding, and by the fungi Fusarium oxysporum, Beauveria and Phoma sp.
Source tissue: corm; root
Variants: E145L (site-directed mutagenesis, the mutant retains approximately 86% activity of wild-type activity); E145L/E155A (site-directed mutagenesis of a catalytic residue, inactive mutant); E155A (site-directed mutagenesis of a catalytic residue, inactive mutant); T133E (site-directed mutagenesis, the mutant shows slightly increased catalytic activity compared to the wild-type enzyme)
pH optimum: 5.5 (assay at)
Temperature optimum: 37 °C (chitinolytic assay at); 45 °C (antifungal activity assay at)
Cloning: gene SafchiA, DNA and amino acid sequence determination and analysis, phylogenetic tree, RT-PCR expression analysis, expression of GST-tagged wild-type and mutant enzymes in Escherichia coli strain BL21(DE3), the recombinant wild-type enzyme shows chitinolytic and antifungal activity
Purification: recombinant GST-tagged wild-type and mutant enzymes from Escherichia coli strain BL21(DE3) by glutathione affinity chromatography
Names used: ChiA belongs to family 19 of glycosyl hydrolases

Ikeda, M.; Miyauchi, K.; Mochizuki, A.; Matsumiya, M. Purification and characterization of chitinase from the stomach of silver croaker Pennahia argentatus (2009), Protein Expr. Purif., 65, 214-222.
Organisms: Pennahia argentata
Protein: silver croaker fish
Substrates and products: 4-nitrophenyl N-acetylchitobioside + H2O -> 4-nitrophenol + N-acetylchitobiose; 4-nitrophenyl N-acetylchitohexaoside + H2O -> ?; 4-nitrophenyl N-acetylchitopentaoside + H2O -> ?; 4-nitrophenyl N-acetylchitotetraoside + H2O -> ?; 4-nitrophenyl N-acetylchitotrioside + H2O -> ?; colloidal chitin + H2O -> ?; glycol chitin + H2O -> ?; the chitinase shows a wide substrate specificity for degrading alpha-chitin of shrimp and crab shell and beta-chitin of squid pen, substrate specificity silver croaker chitinase preferentially hydrolyzes the 2nd glycosidic link from the non-reducing end of N-acetylglucosaminyl oligomers, no activity with 4-nitrophenyl-GlcNAc, overview
Metals and ions: NaCl (1.5 to 3.0fold activation, dependent on the substrate overview)
KM: 0.521 mM for glycol chitin (pH 2.5-4.0, 37°C)
kcat: 2.33 s-1 for glycol chitin (pH 2.5-4.0, 37°C)
Specific activity: 3.33 µmol/min/mg (purified enzyme, substrate 4-nitrophenyl N-acetylchitobioside)
Source tissue: stomach
Subunits: x * 42000, SDS-PAGE
Molecular weight: 42000 Da (x * 42000, SDS-PAGE)
pH optimum: 2.5 (with substrate 4-nitrophenyl N-acetylchitobioside); 4 (with substrate colloidal chitin)
pH range: 2.5-8 (maximal activity at pH 2.5 and pH 4.0, dependent on the substrate, 20% of maximal activity pH 8.0, inactivation at pH 2.0, overview)
Temperature optimum: 60 °C (assay at)
Temperature range: 10-80 °C (temperature profile, overview)
pI: 6.2 (isoelectric focusing)
Thermal stability: 10-40 °C (10 min, purified enzyme, completely stable); 70 °C (10 min, purified enzyme, loss of 50% activity); 80 °C (10 min, purified enzyme, loss of over 90% activity)
Purification: native enzyme 49fold by ammonium sulfate fractionation, anion exchange and adsorption chromatography, and hydrophobic interaction chromatography

Lee, Y.G.; Chung, K.C.; Wi, S.G.; Lee, J.C.; Bae, H.J. Purification and properties of a chitinase from Penicillium sp. LYG 0704 (2009), Protein Expr. Purif., 65, 244-250.
Organisms: Penicillium sp., Penicillium sp. LYG 0704
Natural substrates and products: chitin + H2O -> ? (degradation pattern of chitin, overview) [Penicillium sp., Penicillium sp. LYG 0704]
Substrates and products: chitin + H2O -> ? [Penicillium sp., Penicillium sp. LYG 0704]
Metals and ions: Mg2+ (26% activation at 1 mM) [Penicillium sp.]; Mo2+ (22% activation at 1 mM) [Penicillium sp.]
Inhibitors (-): Fe2+ (79% inhibition at 1 mM) [Penicillium sp.]; Hg2+ (81% inhibition at 1 mM) [Penicillium sp.]
Specific activity: 12.3 µmol/min/mg (purified extracellular chitinase) [Penicillium sp.]
Localisation: extracellular [Penicillium sp.]
Subunits: x * 47000, SDS-PAGE [Penicillium sp.]
Molecular weight: 47000 Da (x * 47000, SDS-PAGE) [Penicillium sp.]
pH optimum: 5 [Penicillium sp.]
pH range: 3-8 (pH profile, overview) [Penicillium sp.]
Temperature optimum: 40 °C [Penicillium sp.]
Temperature range: 30-60 °C (temperature profile, overview) [Penicillium sp.]
Purification: native extracellular chitinase 17.6fold by isopropanol precipitation, anion exchange chromatography, and hydrophobic interaction chromatography [Penicillium sp.]

Olland, A.M.; Strand, J.; Presman, E.; Czerwinski, R.; Joseph-McCarthy, D.; Krykbaev, R.; Schlingmann, G.; Chopra, R.; Lin, L.; Fleming, M.; Kriz, R.; Stahl, M.; Somers, W.; Fitz, L.; Mosyak, L. Triad of polar residues implicated in pH specificity of acidic mammalian chitinase (2009), Protein Sci., 18, 569-578.
Organisms: Homo sapiens
Protein: CHIA (Q9BZP6)
Natural substrates and products: AMCase is a mammalian chitinase that is implicated in allergic asthma
Inhibitors (-): methylallosamidin (complex formation with the enzyme and binding structure analysis, overview)
Source tissue: lung
Post-translational modification: glycoprotein (N-glycosylation at Ser354)
Variants: S354F (site-directed mutagenesis of the glycosylation site rsidue)
Crystal structure: AMCase catalytic domain in the apo form and in complex with the inhibitor methylallosamidin, X-ray diffraction structure determination and analysis at 1.7-2.0 A resolution
Names used: acidic mammalian chitinase; AMCase

Leisner, J.J.; Vogensen, F.K.; Kollmann, J.; Aideh, B.; Vandamme, P.; Vancanneyt, M.; Ingmer, H. alpha-Chitinase activity among lactic acid bacteria (2008), Syst. Appl. Microbiol., 31, 151-156.
Organisms: Carnobacterium divergens, Carnobacterium maltaromaticum
Protein: diverse strains, isolated from environmental sources, water or a Sphagnum pond, overview [Carnobacterium divergens, Carnobacterium maltaromaticum]
Natural substrates and products: chitin + H2O -> ? [Carnobacterium divergens, Carnobacterium maltaromaticum]
Specific activity: enzyme activities in different isolates, overview [Carnobacterium divergens, Carnobacterium maltaromaticum]
Temperature range: 10-30 °C (assay at) [Carnobacterium divergens, Carnobacterium maltaromaticum]
Names used: alpha-chitinase [Carnobacterium divergens, Carnobacterium maltaromaticum]

Soerensen, H.P.; Madsen, L.S.; Petersen, J.; Andersen, J.T.; Hansen, A.M.; Beck, H.C. Oat (Avena sativa) seed extract as an antifungal food preservative through the catalytic activity of a highly abundant class I chitinase (2009), Appl. Biochem. Biotechnol., 160, 1573-1584.
Organisms: Avena sativa, Hordeum vulgare, Secale cereale, Triticum aestivum
Protein: P86181 (cv. Adamo and Markant) [Avena sativa]; P11955, CHI33 (Q42839) (P11955: cv. Smilla; CHI33 (Q42839): cv. Smilla) [Hordeum vulgare]; Q9AXR9, rsca (Q9FRV1) [Secale cereale]; Q41539, Q6T484, LOC542780 (Q8W427), Chi 2 (Q8W428), Q9XEN6 (Q41539: Chi; LOC542780 (Q8W427): Chi3; Chi 2 (Q8W428): Chi2; Q9XEN6: Cht4) [Triticum aestivum]
Natural substrates and products: the class I chitinase inhibits the growth of Penicillium roqueforti IBT 5426, overview [Avena sativa]; the class I chitinase inhibits the growth of Penicillium roquefortii, overview [Hordeum vulgare, Secale cereale, Triticum aestivum]
Specific activity: enzyme in oat seed extract [Avena sativa]
Source tissue: seed [Hordeum vulgare, Secale cereale, Triticum aestivum, Avena sativa]
Subunits: x * 34000, SDS-PAGE [Hordeum vulgare, Secale cereale, Triticum aestivum, Avena sativa]; determination of the primary structure by mass spectrometry, sequence comparisons, overview [Hordeum vulgare, Secale cereale, Triticum aestivum, Avena sativa]
Molecular weight: 34000 Da (x * 34000, SDS-PAGE) [Hordeum vulgare, Secale cereale, Triticum aestivum, Avena sativa]
pH optimum: 7 [Hordeum vulgare, Secale cereale, Triticum aestivum, Avena sativa]
pI: 7.6 (two basic isoforms with pI values of 7.6 and 8.0) [Hordeum vulgare, Secale cereale, Triticum aestivum, Avena sativa]; 8 (two basic isoforms with pI values of 7.6 and 8.0) [Hordeum vulgare, Secale cereale, Triticum aestivum, Avena sativa]
Purification: native enzyme from seed extract by anion exchange and hydrophobic interaction exchange chromatography [Avena sativa]
Names used: CHI [Triticum aestivum]; CHI2 [Triticum aestivum]; Chi3 [Triticum aestivum]; Cht4 [Triticum aestivum]; class I chitinase [Hordeum vulgare, Secale cereale, Triticum aestivum, Avena sativa]